Signaling without Wnt (in anterior side of EMS cell) ( C. elegans endoderm induction Wnt signaling pathway Diagram )

Organism: Caenorhabditis elegans
Source: INOH (Pathway Commons 12) P215

PMID: 12210516

Steps in order:

1. Binding
Reaction: UNC-37 + POP-1 -> UNC-37:POP-1
Location: nucleus
Where:
  UNC-37:POP-1 = complex of POP-1, UNC-37
PMID: 12210516
Next: step 2

2. Binding
Reaction: UNC-37:POP-1 + end-1 gene -> UNC-37:POP-1 and DNA
Location: nucleus
Where:
  end-1 gene = complex of regulatory region of end-1 gene (IGS_0000036), coding region of end-1 gene (IGS_0000077)
  UNC-37:POP-1 and DNA = complex of UNC-37:POP-1, end-1 gene
PMID: 12210516

Participating genes (2): pop-1, unc-37
Homo sapiens genes: IGS_0000036, IGS_0000077